CXCL9: pathway-derived functional interactions
Reactome functional interaction network. Organism: Homo sapiens.

CXCL9 acts on [activation] MAP2K3, MAP2K6.
CXCL9 is functionally linked, without direction, to [same complex, shared input] CXCR3, GNAI1, GNAI2, GNAI3, GNAT3, GNB1, GNG2.
CXCL9 is functionally linked, without direction, to [shared input] PF4.
CXCL9 is inhibited by (-) [inhibition] GPSM1, GPSM3.